MNXR156920: Exchange reaction for acetaminophen-mercapturate-conjugate in portal blood

Reaction: Acetaminophen-mercapturate-conjugate/N-acetyl-cysteine-acetaminophen [side 1] = Acetaminophen-mercapturate-conjugate/N-acetyl-cysteine-acetaminophen [side 2]
Mass and charge balanced. Transport between compartments.
Compounds:
- Acetaminophen-mercapturate-conjugate/N-acetyl-cysteine-acetaminophen (MNXM744792; biggM:meracmp), C13H16N2O5S, charge 0, SMILES CC(=O)NC1=CC=C(O)C=C1SCC(NC(C)=O)C(=O)O

The same reaction in each source database:
- BiGG EX_meracmp_e (Exchange reaction for acetaminophen-mercapturate-conjugate in portal blood): Acetaminophen-mercapturate-conjugate/N-acetyl-cysteine-acetaminophen [model boundary] = Acetaminophen-mercapturate-conjugate/N-acetyl-cysteine-acetaminophen [extracellular]
